Organism: Saccharomyces cerevisiae S288C
Assembly: Heteropentamer

Components:
- CYC8 (General transcriptional corepressor CYC8, UniProt P14922), 1 copy
- TUP1 (General transcriptional corepressor TUP1, UniProt P16649), 4 copies

Evidence: physical interaction evidence used in manual assertion (ECO:0000353); intact:EBI-1111129
References: PMID 7705659, PMID 14525981

Complex: CYC8-TUP1 corepressor complex
Complex Portal accession: CPX-1663
Also called: Cyc8(Ssn6)-Tup1; SSN6-TUP1 complex

Corepressor complex with a role in the repression of many genes in a wide variety of physiological processes including heme-regulated and catabolite repressed genes. May also be involved in the derepression of at least some target genes. The complex is recruited to target genes by interaction with DNA-bound transcriptional repressors, like MATALPHA2, MIG1, RFX1 and SKO1. The complex recruits histone deacetylases to produce a repressive chromatin structure, interacts with hypoacetylated N-terminal tails of histones H3 and H4 that have been programmed for repression by the action of histone deacetylases, and interferes directly with the transcriptional machinery by associating with the RNA polymerase II mediator complex. Undergoes transient hyperosmotic stress-induced SUMOylation and inclusion formation, which are important for the regulation of hyperosmotic-stress genes, for example the activation of glycerol biosynthesis genes.

Gene Ontology: Cyc8(Ssn6)-Tup1 general repressor complex (GO:0160051); RNA polymerase II proximal promoter sequence-specific DNA binding (GO:0000978); negative regulation of transcription, DNA-templated (GO:0045892); nucleus (GO:0005634); hyperosmotic response (GO:0006972)